Curated lipid reactions of one Mycobacterium tuberculosis H37Rv enzyme (SwissLipids):

1. 3-oxo-23,24-bisnor-4-cholenoyl-CoA + NAD+ => NADH + H+ + 3-oxo-23,24-bisnor-chola-1,4-dienoyl-CoA (RHEA:43885)

This is kstD (3-oxosteroid 1-dehydrogenase, P71864), Mycobacterium tuberculosis H37Rv.